Drug: Propane (NF)
KEGG drug D05625

[Properties]
- Formula: C3H8
- Exact mass: 44.0626
- Mol weight: 44.10

[Efficacy]
- Pharmaceutic aid (aerosol propellant)

[Comment]
- Same as: C20783

[Cross-references]
- CAS: 74-98-6
- PubChem: 47207287
- PDB-CCD: TME[PDBj]
- LigandBox: D05625
- NIKKAJI: J2.385J
